1 reaction in ModelSEED biochemistry, ordered through shared intermediates.

1. D-mannose-6-phosphate <=> beta-D-Fructose 6-phosphate
  D-mannose-6-phosphate aldose-ketose-isomerase, rxn15270; EC 5.3.1.8; dG'0 0.7 +/- 0.3 kcal/mol (openTECR)

These steps belong to the MetaCyc pathway mannitol biosynthesis.
Classes: GDP-sugar Biosynthesis; Ascorbate Biosynthesis; Sugar Alcohol Biosynthesis; Sugar Derivative Biosynthesis; Sugar Alcohol Degradation; Polysaccharide Degradation; Polymeric Compound Degradation; Sugar Nucleotide Biosynthesis; Sugar Degradation; Sugar Derivative Degradation; Sugar Biosynthesis; Vitamin Biosynthesis; Carbohydrate Degradation; Generation of Precursor Metabolite and Energy; Secondary Metabolite Degradation; Carbohydrate Biosynthesis; Cofactor, Prosthetic Group, Electron Carrier, and Vitamin Biosynthesis; Degradation/Utilization/Assimilation; Secondary Metabolite Biosynthesis
Contained in: β-1,4-D-mannosyl-N-acetyl-D-glucosamine degradation; mannitol degradation II; GDP-mannose biosynthesis; β-(1,4)-mannan degradation; L-ascorbate biosynthesis I (L-galactose pathway); 1,5-anhydrofructose degradation; colanic acid building blocks biosynthesis; superpathway of GDP-mannose-derived O-antigen building blocks biosynthesis